Pathway: (R)-pantothenate biosynthesis
Organism: Shewanella putrefaciens (strain CN-32 / ATCC BAA-453)

Class: Cofactor biosynthesis

Sub-pathway: (R)-pantoate from 3-methyl-2-oxobutanoate
Step 1 of 2: 3-methyl-2-oxobutanoate hydroxymethyltransferase, gene panB (Sputcn32_3132), UniProt A4YA61, EC 2.1.2.11
  (6R)-5,10-methylene-5,6,7,8-tetrahydrofolate + 3-methyl-2-oxobutanoate + H2O = 2-dehydropantoate + (6S)-5,6,7,8-tetrahydrofolate [RHEA:11824]
  Cofactors: Mg(2+)
  Location: Cytoplasm
  Function: Catalyzes the reversible reaction in which hydroxymethyl group from 5,10-methylenetetrahydrofolate is transferred onto alpha-ketoisovalerate to form ketopantoate.
  Evidence for the pathway: by sequence model

Sub-pathway: (R)-pantothenate from (R)-pantoate and beta-alanine
Step 1 of 1: Pantothenate synthetase, gene panC (Sputcn32_3133), UniProt A4YA62, EC 6.3.2.1
  (R)-pantoate + beta-alanine + ATP = (R)-pantothenate + AMP + diphosphate + H(+) [RHEA:10912]
  Location: Cytoplasm
  Evidence for the pathway: by sequence model
